MNXR188367: mannosyl acyl transferase

Reaction: hexadecanoyl-CoA + Acyl phosphatidylinositol mannoside di-mannose (tuberculosis) = Di-acyl phosphatidylinositol mannoside di-mannose (tuberculosis) + CoA
Not balanced or not checked.
Compounds:
- hexadecanoyl-CoA (MNXM1106160; chebi:57379), C37H62N7O17P3S, charge -4, SMILES CCCCCCCCCCCCCCCC(=O)SCCNC(=O)CCNC(=O)[C@H](O)C(C)(C)COP(=O)([O-])OP(=O)([O-])OC[C@H]1O[C@@H](N2C=NC3=C2N=CN=C3N)[C@H](O)[C@@H]1OP(=O)([O-])[O-]
- Acyl phosphatidylinositol mannoside di-mannose (tuberculosis) (MNXM4431; biggM:Ac1PIM2)
- Di-acyl phosphatidylinositol mannoside di-mannose (tuberculosis) (MNXM11348; biggM:Ac2PIM2)
- CoA (MNXM727276; chebi:57287), C21H32N7O16P3S, charge -4, SMILES CC(C)(COP(=O)([O-])OP(=O)([O-])OC[C@H]1O[C@@H](N2C=NC3=C2N=CN=C3N)[C@H](O)[C@@H]1OP(=O)([O-])[O-])[C@@H](O)C(=O)NCCC(=O)NCCS

The same reaction in each source database:
- BiGG MANAT3: Coenzyme A + Di-acyl phosphatidylinositol mannoside di-mannose (tuberculosis) = Palmitoyl-CoA (n-C16:0CoA) + Acyl phosphatidylinositol mannoside di-mannose (tuberculosis)
- ModelSEED rxn10763 (mannosyl acyl transferase; MANAT3): Palmitoyl-CoA + acyl phosphatidylinositol mannoside di-mannose (tuberculosis) = CoA + di-acyl phosphatidylinositol mannoside di-mannose (tuberculosis)
